DYN3 (SGD:S000004914)
Organism: Saccharomyces cerevisiae S288C
Type: Gene Ontology causal activity model

Annotated activities:
- DYN3 acts in nuclear migration along microtubule [mutant phenotype: PMID 14764870]
Other statements:
- DYN3 (contributes to cytoskeletal motor activity) [mutant phenotype: PMID 15642746]
- DYN3 (located in cytoplasmic microtubule) [direct assay: PMID 15642746]
- DYN3 (part of cytoplasmic dynein complex) [physical interaction: PMID 15642746]